ENHO signalling
Organism: Mus musculus
Source: CellChatDB v2

Ligand -> receptor pairs (+ joins subunits):
- Enho -> Gpr19 (secreted signaling; PMID 28476646)

Ligand-side genes: Enho (Adropin)
Receptor genes: Gpr19 (Probable G protein-coupled receptor 19)